Text mining of the figure suggests these Homo sapiens genes: TET2, DNMT3A, CD28, ICOS, STAT3, IL6, RHOA, STAT4, BCL6, CXCR5, FYN, CD4

Caption: TFH cell differentiation is initiated by activation of CD4 naïve T cells by dendritic cells in presence of IL6, IL21 and IL12 leading to STAT3/STAT4 activation. Activation of ICOS induces the upregulation of BCL6 and CXCR5, allowing them to migrate to B cell follicles to induce germinal centers formation. Stimulation of TFH cells and antigen presentation by B cells leads to full development of TFH cells, whose mission is supporting B-cells and facilitating the generation of long-lived plasma cells and memory B cells. Malignant transformation of TFH leads to the development of AITL following a multistep tumor model where TET2 and/or DNMT3A mutations would be acquired first, followed by specification into the TFH lineage guided by expression of the RHOA G17V mutant and enhanced by hyper activation of the TCR signaling pathway. Deregulated expansion and/or function of TFH could induce the generation of cytokines (IL4, IL6, IL21 and IL10) which play a prominent role in the early stages of lymphoma progression and in setting the abundant inflammatory component of AITL tumor lesions.
Paper: The curious origins of Angioimmunoblastic T-Cell Lymphoma. José Rodríguez-Cortés, et al. Curr Opin Hematol. ;23(4):434-443. PMC5499521, F1
Pathway figure: Curious origins of Angioimmunoblastic T-Cell Lymphoma
